One subsystem of Ankrah2021 - Genome scale metabolic model of Drosophila gut microbe Acetobacter pomorum (BioModels MODEL2002040003), a genome-scale metabolic model of Acetobacter pomorum: 3 reactions and 102 genes.

1. pbiosynthesis
   -> Protein biosynthesis  (cytoplasm)
   Genes: ApDm4_1959 and ApDm4_0908 and ApDm4_0071 and ApDm4_2645 and ApDm4_0915 and ApDm4_0887 and ApDm4_1005 and ApDm4_0796 and ApDm4_0080 and ApDm4_0882 and ApDm4_0891 and ApDm4_2555 and ApDm4_0672 and ApDm4_0793 and ApDm4_0903 and ApDm4_2168 and ApDm4_0893 and ApDm4_0894 and ApDm4_0883 and ApDm4_1346 and ApDm4_1345 and ApDm4_0913 and ApDm4_2532 and ApDm4_2577 and ApDm4_0785 and (ApDm4_1040 or ApDm4_1277) and ApDm4_0900 and ApDm4_0575 and ApDm4_0899 and ApDm4_0265 and ApDm4_0897 and ApDm4_0896 and ApDm4_1138 and ApDm4_0902 and ApDm4_0449 and ApDm4_1004 and ApDm4_0840 and ApDm4_0839 and ApDm4_0890 and ApDm4_0797 and ApDm4_1070 and ApDm4_0724 and ApDm4_1991 and ApDm4_0905 and ApDm4_0889 and ApDm4_0898 and ApDm4_0838 and ApDm4_0886 and ApDm4_0888 and ApDm4_0892 and ApDm4_0687 and ApDm4_0794 and ApDm4_1552 and ApDm4_1970 and (ApDm4_0303 or ApDm4_0339 or ApDm4_0904) and ApDm4_0907 and ApDm4_0914 and ApDm4_1307 and ApDm4_0067 and ApDm4_0583 and ApDm4_0064 and ApDm4_0880 and ApDm4_0770 and ApDm4_0993 and ApDm4_1137 and ApDm4_1616 and ApDm4_2174 and ApDm4_1003

2. rtranscription, EC 2.7.7.6
   -> RNA transcription  (cytoplasm)
   Genes: ApDm4_0911 and ApDm4_2671 and ApDm4_0842 and ApDm4_0881 and ApDm4_0066 and ApDm4_0860 and ApDm4_0910 and ApDm4_1377 and ApDm4_2653

3. dreplication
   -> DNA replication  (cytoplasm)
   Genes: ApDm4_1073 and (ApDm4_1844 or ApDm4_2402 or ApDm4_1063) and ApDm4_0109 and ApDm4_0673 and ApDm4_1997 and ApDm4_1303 and ApDm4_2170 and ApDm4_0844 and ApDm4_2560 and ApDm4_0585 and ApDm4_2571 and ApDm4_2262 and ApDm4_0747 and ApDm4_0779 and ApDm4_2171 and ApDm4_0587 and ApDm4_0991 and (ApDm4_0964 or ApDm4_0584) and ApDm4_1108

Genes: ApDm4_1959, ApDm4_0908, ApDm4_0071, ApDm4_2645, ApDm4_0915, ApDm4_0887, ApDm4_1005, ApDm4_0796, ApDm4_0080, ApDm4_0882, ApDm4_0891, ApDm4_2555, ApDm4_0672, ApDm4_0793, ApDm4_0903, ApDm4_2168, ApDm4_0893, ApDm4_0894, ApDm4_0883, ApDm4_1346, ApDm4_1345, ApDm4_0913, ApDm4_2532, ApDm4_2577, ApDm4_0785, ApDm4_1040, ApDm4_1277, ApDm4_0900, ApDm4_0575, ApDm4_0899, ApDm4_0265, ApDm4_0897, ApDm4_0896, ApDm4_1138, ApDm4_0902, ApDm4_0449, ApDm4_1004, ApDm4_0840, ApDm4_0839, ApDm4_0890, ApDm4_0797, ApDm4_1070, ApDm4_0724, ApDm4_1991, ApDm4_0905, ApDm4_0889, ApDm4_0898, ApDm4_0838, ApDm4_0886, ApDm4_0888, ApDm4_0892, ApDm4_0687, ApDm4_0794, ApDm4_1552, ApDm4_1970, ApDm4_0303, ApDm4_0339, ApDm4_0904, ApDm4_0907, ApDm4_0914, ApDm4_1307, ApDm4_0067, ApDm4_0583, ApDm4_0064, ApDm4_0880, ApDm4_0770, ApDm4_0993, ApDm4_1137, ApDm4_1616, ApDm4_2174, ApDm4_1003, ApDm4_0911, ApDm4_2671, ApDm4_0842, ApDm4_0881, ApDm4_0066, ApDm4_0860, ApDm4_0910, ApDm4_1377, ApDm4_2653, ApDm4_1073, ApDm4_1844, ApDm4_2402, ApDm4_1063, ApDm4_0109, ApDm4_0673, ApDm4_1997, ApDm4_1303, ApDm4_2170, ApDm4_0844, ApDm4_2560, ApDm4_0585, ApDm4_2571, ApDm4_2262, ApDm4_0747, ApDm4_0779, ApDm4_2171, ApDm4_0587, ApDm4_0991, ApDm4_0964, ApDm4_0584, ApDm4_1108

Subsystem: Exchange/demand reaction